Reaction: NAD+ + 3-(3,5-Diiodo-4-hydroxyphenyl)lactate <-> NADH + H+ + 3,5-Diiodo-4-hydroxyphenylpyruvate (SABIO-RK)
KEGG Reaction: R03431
MetaNetX Reaction: MNXR108165
Rhea Reaction: 20294
MetaCyc Reaction: DIIODOPHENYLPYRUVATE-REDUCTASE-RXN

Bos taurus: diiodophenylpyruvate reductase (EC 1.1.1.96).
  H+ + 3,5-Diiodo-4-hydroxyphenylpyruvate + NADH => NAD+ + 3-(3,5-Diiodo-4-hydroxyphenyl)lactate; rate law Michaelis-Menten; pH 6.5, 22 °C; Km(3,5-Diiodo-4-hydroxyphenylpyruvate) 4.3e-05 M, concentration(3,5-Diiodo-4-hydroxyphenylpyruvate) 0 to 0.00033 M, concentration(NADH) 0.00016 M
  3,5-Diiodo-4-hydroxyphenylpyruvate + H+ + NADH => NAD+ + 3-(3,5-Diiodo-4-hydroxyphenyl)lactate; rate law Michaelis-Menten; pH 6.5, 22 °C; concentration(3-(3,5-Diiodo-4-hydroxyphenyl)lactate) 0.00033 M, concentration(NADH) 0 to 0.00016 M, Km(NADH) 5.2e-05 M
  H+ + NADH + 3,5-Diiodo-4-hydroxyphenylpyruvate => NAD+ + 3-(3,5-Diiodo-4-hydroxyphenyl)lactate; rate law Competitive inhibition; pH 6.5, 22 °C; concentration(3,5-Diiodo-4-hydroxyphenylpyruvate) 0.00033 M, concentration(NADH) 0.00016 M, concentration(2,5-Dihydroxybenzoate) 0.001 M, Ki(2,5-Dihydroxybenzoate) 7e-05 M